MNXR205956: reaction in the MetaNetX namespace

Reaction: Levantriose (MNXM1560662) [side 1] = Levantriose (MNXM1560662) [side 2]
Mass and charge balanced. Transport between compartments.
Compounds:
- Levantriose (MNXM1560662; vmhM:levanttr), C18H32O16, charge 0, SMILES O=C(CO)[C@@H](O)[C@H](O)[C@H](O)CO[C@]1(CO)O[C@H](CO[C@]2(CO)O[C@H](CO)[C@@H](O)[C@@H]2O)[C@@H](O)[C@@H]1O

The same reaction in each source database:
- VMH LEVANTTRtex: Levantriose [extracellular] => Levantriose [periplasm]
